MNXR183127: reaction in the MetaNetX namespace

Reaction: CMP (MNXM1103302) + (Gal)3(Glc)1(GlcNAc)2(LFuc)1(Neu5Ac)1(Cer)1 (MNXM174026) = CMP-N-acetyl-beta-neuraminate (MNXM1103953) + beta-D-Gal-(1->4)-[alpha-L-Fuc-(1->3)]-beta-D-GlcNAc-(1->3)-beta-D-Gal-(1->4)-beta-D-GlcNAc-(1->3)-beta-D-Gal-(1->4)-beta-D-Glc-(1<->1')-Cer (MNXM7896)
Not balanced or not checked.

The same reaction in each source database:
- ModelSEED rxn39663: CMP-N-acetylneuraminate + V3Fuc-nLc6Cer = CMP + (Gal)3(Glc)1(GlcNAc)2(LFuc)1(Neu5Ac)1(Cer)1
